Derl1: innate immunity interactions
Curated in InnateDB. Organism: Mus musculus.

Derl1 interacts with Amfr (physical association). anti tag coimmunoprecipitation, epithelial cell, embryonic kidney cell line, PMID 18216283
Eed interacts with Derl1 (physical association). coimmunoprecipitation, stem cell, embryo, PMID 24457600; affinity chromatography technology, PMID 24457600